Candidate Homo sapiens genes, from OCR of the figure and alias matching: BCR, SYK, LYN, FYN, BLNK, BTK, MTOR, STAT3, GRB2, TLR1, TLR2, TLR6, TLR5, TRAF6, MYD88, IRAK4, IRAK2, IRAK1, MAL, IRF5, IRF3, TRAF3

Caption: Therapeutic strategies targeting TLR, BCR, and MAPK signaling in CLL. Schematic representation of the main activation events in the B-cell receptor (BCR), mitogen-activated protein kinase (MAPK) and Toll-like receptor (TLR) signaling pathways. BCR signaling activation iniciates when the antigen binds to the receptor leading to CD79 phosphorylation through LYN and SYK tyrosine kinases forming a signalosome that includes the BLNK, the BTK and the PI3Kδ. These proteins transduce signals to calcium signaling modulator PLCγ2. PLCγ2 degrades the PIP2 into IP3 and DAG, releasing calcium from endoplasmic reticulum (ER) and promoting the activation of the PKCβ. Then, PKCβ activates the NF-κB pathway and ERK signaling. The canonical MAPK pathway is activated after a ligand binds to the RTK. Then, RAS protein recruits adaptor proteins, such as GRB-2 and SOS and promotes the formation of RAF dimers. This induces the MEK-ERK cascade concluding with the translocation of STAT3 and CREB transcription factors to the nucleus. In contrast, the non-canonical MAPK pathway is activated by TRAF6, then MKK is phosphorylated and this leads to the activation of NF-κB pathway and to p38 and JNK phosphorylation that promote the translocation of CREB and AP1 transcriptions factors to the nucleus. All these events favor cell survival, cell proliferation and cytokine secretion signals. Finally, TLR signaling pathway is activated by TLRs located on either the cell membrane or endolysosomal membranes. These receptors are capable to detect PAMPs which initiate the downstream signaling, mediated by two main adaptor proteins: MyD88 and/or TIR domain containing adapter molecule (TRIF) dependent pathways. MyD88 is recruited to the TIR domain of TLRs inducing IRAK1/2 and IRAK4, jointly with MyD88, to form the Myddosome. Aside from MyD88-dependent signal transduction, TLR3 and TLR4 use the TRIF adaptor protein. TLR3 binds directly to TRIF whereas TLR4 needs TRAM. TLR3 and 4 bind to TRAF3 which induce the expression of IRF3, promoting the synthesis of type I interferons (IFNs). All these complexes activate TRAF6 leading to the activation of NF-κB, IRF5 and MAPK pathways promoting the gene transcription of cell survival, proliferation, inflammation and proinflammatory cytokine production. Targeted drugs are highlighted in green. Pill icon: approved drugs and Erlenmeyer icon: preclinical studies or clinical trials.
Paper: Challenges with Approved Targeted Therapies against Recurrent Mutations in CLL: A Place for New Actionable Targets. Irene López-Oreja, et al. Cancers (Basel). 2021 Jul;13(13):3150. PMC8269088, F1
Pathway figure: Challenges with Approved Targeted Therapies against Recurrent Mutations in CLL: A Place for New Actionable Targets
